A compound

[Properties]
* Formula: C19H23NO4
* Exact mass: 329.1627
* Mol weight: 329.39

[Reactions]
* this compound + NADP+ <=> Salutaridine + NADPH + H+ (R04697, EC 1.1.1.248)
* Acetyl-CoA + this compound <=> CoA + 7-O-Acetylsalutaridinol (R04723, EC 2.3.1.150)

[Pathways]
* Isoquinoline alkaloid biosynthesis (map00950)
* Biosynthesis of alkaloids derived from shikimate pathway (map01063)
* Metabolic pathways (map01100)
* Biosynthesis of secondary metabolites (map01110)

[Modules]
* Morphine biosynthesis, (S)-reticuline => morphine (M00944)

[Classification]
* Phytochemical compounds > Alkaloids > Alkaloids derived from tyrosine > Isoquinoline alkaloids

Name of this compound: Salutaridinol
KEGG compound C05220
Also called: 5,6,8,14-Tetradehydro-3,6-dimethoxy-17-methyl-morphinan-4,7-diol

[Cross-references]
* CAS: 3271-79-2
* PubChem: 7619
* ChEBI: 18373
* J-GLOBAL: J13.021D
